A drug group

The drug group described above: Valtorcitabine
KEGG drug group DG02199

Members:
  D10894  Valtorcitabine (INN)
  D06278  Valtorcitabine dihydrochloride (USAN)
